MNXR132468: inorganic diphosphatase

Reaction: Bis-Tris-propane diphosphate (MNXM167333) + H2O (WATER) = Bis-Tris-propane phosphate (MNXM167334) + phosphate (MNXM9)
Not balanced or not checked.
Compounds:
- Bis-Tris-propane diphosphate (MNXM167333; sabiorkM:29638)
- H2O (WATER; mnx:WATER), H2O, charge 0, SMILES [H]O[H]
- Bis-Tris-propane phosphate (MNXM167334; sabiorkM:29637)
- phosphate (MNXM9; chebi:43474), HO4P, charge -2, SMILES [H]OP(=O)([O-])[O-]
EC numbers: 3.6.1.1 (inorganic diphosphatase)

The same reaction in each source database:
- SABIO-RK 13927: H2O + Bis-Tris-propane diphosphate = Phosphate + Bis-Tris-propane phosphate
